cytidine(48) in tRNA(Asp) + S-adenosyl-L-methionine = 5-methylcytidine(48) in tRNA(Asp) + S-adenosyl-L-homocysteine + H(+)
Rhea reaction RHEA:51176

Left side:
- cytidine(48) in tRNA(Asp): GENERIC:12911; reactive part CMP residue (CHEBI:82748, position 48)
- S-adenosyl-L-methionine [S-adenosyl-L-methionine zwitterion]: CHEBI:59789; formula C15H23N6O5S, charge 1; SMILES C[S+](CC[C@H]([NH3+])C(=O)[O-])C[C@H]1O[C@@H](n2cnc3c(N)ncnc32)[C@H](O)[C@@H]1O
Right side:
- 5-methylcytidine(48) in tRNA(Asp): GENERIC:12913; reactive part 5-methylcytidine 5'-phosphate residue (CHEBI:74483, position 48)
- S-adenosyl-L-homocysteine [S-adenosyl-L-homocysteine zwitterion]: CHEBI:57856; formula C14H20N6O5S, charge 0; SMILES Nc1ncnc2c1ncn2[C@@H]1O[C@H](CSCC[C@H]([NH3+])C(=O)[O-])[C@@H](O)[C@H]1O
- H(+) [hydron]: CHEBI:15378; formula H, charge 1; SMILES [H+]
Reaction SMILES (left to right): *O[C@H]1[C@@H](O)[C@H](N2C=CC(N)=NC2=O)O[C@@H]1COP(*)(=O)[O-].C[S+](CC[C@H]([NH3+])C(=O)[O-])C[C@H]1O[C@@H](N2C=NC3=C2N=CN=C3N)[C@H](O)[C@@H]1O>>*O[C@H]1[C@@H](O)[C@H](N2C=C(C)C(N)=NC2=O)O[C@@H]1COP(*)(=O)[O-].NC1=NC=NC2=C1N=CN2[C@@H]1O[C@H](CSCC[C@H]([NH3+])C(=O)[O-])[C@@H](O)[C@H]1O.[H+]
Status: approved, chemically balanced.
Gene Ontology function: GO:0016428 tRNA (cytidine-N5)-methyltransferase activity
Specific form of: cytidine(48) in tRNA + S-adenosyl-L-methionine = 5-methylcytidine(48) in tRNA + S-adenosyl-L-homocysteine + H(+) (RHEA:42948)

Literature: PMID:23074192
